microRNA: hsa-miR-3202
Species: Homo sapiens
Database: miRTarBase
Content: experimentally tested microRNA to target interactions; genes are those of the organism named

Weak evidence from HITS-CLIP, PMID 23313552 (5):
ARHGEF18, CARD8, FKBP15, MINK1, OTUD7B

Weak evidence from HITS-CLIP, PMID 23824327 (19):
- CCL16 (C-C motif chemokine ligand 16)
- COL12A1 (collagen type XII alpha 1 chain)
- EMP2 (epithelial membrane protein 2)
- FPR1 (formyl peptide receptor 1)
- IRGQ (immunity related GTPase Q)
- NICN1 (nicolin 1, tubulin polyglutamylase complex subunit)
- NMNAT1 (nicotinamide nucleotide adenylyltransferase 1)
- OCIAD2 (OCIA domain containing 2)
- PEAK1 (pseudopodium enriched atypical kinase 1)
- R3HDM2 (R3H domain containing 2)
- RUNX1T1 (RUNX1 partner transcriptional co-repressor 1)
- SH3BP2 (SH3 domain binding protein 2)
- SLC16A13 (solute carrier family 16 member 13)
- SS18 (SS18 subunit of BAF chromatin remodeling complex)
- TNFSF15 (TNF superfamily member 15)
- ZBTB40 (zinc finger and BTB domain containing 40)
- ZNF674 (zinc finger protein 674)
- ZNF708 (zinc finger protein 708)
- ZNF766 (zinc finger protein 766)

Weak evidence from HITS-CLIP, PMID 27418678 (4):
ABLIM1, ACTC1, ADGRF2P, EFNB1

Weak evidence from HITS-CLIP, PMID 28735896 (1):
- DPY19L3 (dpy-19 like C-mannosyltransferase 3)

Weak evidence from PAR-CLIP, PMID 20371350 (13):
TRIM67, FAM228A, G3BP1, ZNF460, VAMP3, DIPK2B, ZNF813, MARVELD1, PPP2R2A, LCE1B, GPR173, TRIB3, MARS2

Weak evidence from PAR-CLIP, PMID 21572407 (5):
SLC25A44, ABT1, CBY1, NDRG1, MYH2

Weak evidence from PAR-CLIP, PMID 22100165 (8):
DCAF4 HMCN1 MLLT11 MMP15 MRO MRPL3 PLXNA2 TRIM25

Weak evidence from PAR-CLIP, PMID 22291592 (1):
AHCYL2

Weak evidence from PAR-CLIP, PMID 23446348 (10):
COX6B1, EVX1, TMEM167A, CPM, HMGN2, PPP1R9B, TOR1AIP2, HOXB6, CDK19, PEX26

Weak evidence from PAR-CLIP, PMID 23592263 (122):
ANKRD45, LHFPL3, SDK1, SNX19, NFIC, TRAF6, HSPA6, GPR107, C20orf96, TOB2, HDLBP, ZFYVE27, SPINDOC, PPM1H, SGK1, GLG1, KIAA2013, ATP5MJ, MARK2, UBE4B, PABPN1, RTL8A, C5orf24, BCL2L2-PABPN1, NFAT5,
GRINA, DNAJC8, KCTD15, VSIR, BZW1, NOC2L, IDS, FAM168A, PABPC1L2B, EFHD2, ZC3HAV1L, GCK, EIF5AL1, NECAB3, SLC48A1, UBE2S, PKM, UBTF, SYT7, NOL10, RAB36, BCR, IP6K1, TSEN54, ID3,
BICRA, HMGXB3, PRRC2A, TAF12, TPI1, RNF11, FAM234A, PABPC1L2A, CACNB1, SESN2, SETD5, VPS37C, KDM5C, SDC4, ARID1A, FXYD1, BTG2, APOA1, TIPE3, CES2, APH1A, DNLZ, RAPGEF1, C19orf47, UBE2V1,
PEDS1, TMPRSS5, SET, RASL10B, TFAP2A, TBC1D2B, ILK, CRTC2, RREB1, PRICKLE4, NACC2, FN3K, GPR20, NCS1, FSTL4, NAV2, SLC7A5, LENG8, SEMA4G, PDGFB, PEDS1-UBE2V1, SDC2, CNNM4, ALKBH5, REPIN1,
NXPH3, ZBTB33, SH3PXD2A, TMBIM6, MYO1C, TMEM63A, PACSIN1, CIAPIN1, ARRB2, SLC26A9, TGIF1, SLC20A1, PANK2, LCLAT1, SNU13, TXNIP, FOSL1, URM1, TAOK1, LLGL2, SPSB1, FAM131B

Weak evidence from PAR-CLIP, PMID 24398324 (5):
- MAG (myelin associated glycoprotein)
- NRBP1 (nuclear receptor binding protein 1)
- PLCG2 (phospholipase C gamma 2)
- RBPJL (recombination signal binding protein for immunoglobulin kappa J region like)
- LONRF3 (LON peptidase N-terminal domain and ring finger 3)

Weak evidence from PAR-CLIP, PMID 26701625 (67):
ADAMTSL1, ADGRL1, AKT1S1, AMBRA1, ATXN1L, CAPZB, CCND1, CDKN1A, CERS2, CFL1, CNOT12, CTSA, CTXN1, DLG5, EHD2, EIF4H, ELFN2, FBXL18, FKBP4, FOXJ2, GABRQ, HDGF, HOXD3, INTS3, IQSEC2,
JUNB, MAFG, MAPK8IP3, MLEC, MPLKIP, NFIX, NGFR, NIBAN2, NR1H2, ONECUT3, PDXK, PHOSPHO1, POTEG, POTEM, PRAG1, PRRC2B, PTPA, REEP4, RHBDF2, RNF185, RNF187, RNF40, RPL13A, SBK1, SENP2,
SH3GL1, SMARCD1, SOCS7, SPATA2, SZRD1, TMEM214, TOMM40, UBE2Z, UBR4, USP12, USP22, WBP2, ZBTB7B, ZNF385A, ZNF496, ZNF516, ZNF787

Weak evidence from PAR-CLIP, PMID 27292025 (10):
- TMEM9 (transmembrane protein 9)
- CBFA2T2 (CBFA2/RUNX1 partner transcriptional co-repressor 2)
- HECW2 (HECT, C2 and WW domain containing E3 ubiquitin protein ligase 2)
- TMED4 (transmembrane p24 trafficking protein 4)
- NUP205 (nucleoporin 205)
- LINC03040 (long independently transcribed non-coding RNA 3040)
- SLC10A6 (solute carrier family 10 member 6)
- TRAF1 (TNF receptor associated factor 1)
- DRG1 (developmentally regulated GTP binding protein 1)
- GIPC1 (GIPC PDZ domain containing family member 1)
